Transcription factor: HSF1 (heat shock transcription factor 1)
Species: Homo sapiens
Database: TRRUST v2
Content: regulatory links found by sentence-based text mining and checked by hand

Activated targets (8):
- ATG7 (autophagy related 7): PMID 23386620
- HSPA4 (heat shock protein family A (Hsp70) member 4): PMID 12813038, 23349863, 8114740, 8455624, 1508207, 15777846, 16554822, 22940245, 23264262
- LDHA (lactate dehydrogenase A): PMID 19668225
- MICA (MHC class I polypeptide-related sequence A): PMID 19139882
- MICB (MHC class I polypeptide-related sequence B): PMID 19139882
- NAT1 (N-acetyltransferase 1): PMID 20176657
- POLK (DNA polymerase kappa): PMID 22227292
- SERPINE1 (serpin family E member 1): PMID 17259369, 19401454

Repressed targets (5):
- CDKN1A (cyclin dependent kinase inhibitor 1A): PMID 20622894
- GUCA2B (guanylate cyclase activator 2B): PMID 22129966
- HSD17B6 (hydroxysteroid 17-beta dehydrogenase 6): PMID 16278218
- IL1B (interleukin 1 beta): PMID 10328874
- BAG3 (BAG cochaperone 3): PMID 19006120, 20692357

Targets, direction not stated (18):
- HSP90B2P (heat shock protein 90 beta family member 2, pseudogene): PMID 17897941
- STIP1 (stress induced phosphoprotein 1): PMID 20692357, 22669480
- HLA-G (major histocompatibility complex, class I, G): PMID 11005379
- MAP3K14 (mitogen-activated protein kinase kinase kinase 14): PMID 19381566
- ABCB1 (ATP binding cassette subfamily B member 1): PMID 10816597
- CRYGA (crystallin gamma A): PMID 19250318
- HSPA1A (heat shock protein family A (Hsp70) member 1A): PMID 17897941, 20692357, 23212905, 23874968
- HOPX (HOP homeobox): PMID 22669480
- CRYGB (crystallin gamma B): PMID 19250318
- FUT4 (fucosyltransferase 4): PMID 23959823
- NFKB1 (nuclear factor kappa B subunit 1): PMID 18689673
- TNF (tumor necrosis factor): PMID 18689673
- HSPA1B (heat shock protein family A (Hsp70) member 1B): PMID 20692357
- UBB (ubiquitin B): PMID 20692357
- SESN3 (sestrin 3): PMID 23388456
- JUN (Jun proto-oncogene, AP-1 transcription factor subunit): PMID 24127737
- RELA (RELA proto-oncogene, NF-kB subunit): PMID 18689673
- FKBP4 (FKBP prolyl isomerase 4): PMID 20692357
